MNXR156872: Exchange of W-Carboxy Leukotriene B4

Reaction: W-carboxy leukotriene B4 (MNXM22450) [side 1] = W-carboxy leukotriene B4 (MNXM22450) [side 2]
Mass and charge balanced. Transport between compartments.
Compounds:
- W-carboxy leukotriene B4 (MNXM22450; biggM:leuktrB4wcooh), C20H28O6, charge -2, SMILES O=C([O-])CCCC/C=C\C[C@@H](O)/C=C/C=C/C=C\[C@@H](O)CCCC(=O)[O-]

The same reaction in each source database:
- BiGG EX_leuktrB4wcooh_e (Exchange of W-Carboxy Leukotriene B4): W-carboxy leukotriene B4 [model boundary] = W-carboxy leukotriene B4 [extracellular]
- BiGG HMR_1135 (HMR 1135): W-carboxy leukotriene B4 [peroxisome] = W-carboxy leukotriene B4 [cytosol]
- VMH HMR_1135: w-carboxy leukotriene B4 [cytosol] => w-carboxy leukotriene B4 [peroxisome]
